lsm14b (ZFIN:ZDB-GENE-040426-779)
GO-CAM causal activity model. Organism: Danio rerio.

Annotated activities:
- lsm14b has no recorded biological process [no data found: GO_REF:0000015]
Other statements:
- lsm14b (located in cytoplasm) [direct assay: PMID 20979248]